Organism: Thermotoga neapolitana

Sub-pathway: (R)-pantothenate from (R)-pantoate and beta-alanine
Step 1 of 1: Pantothenate synthetase, gene panC, UniProt O86953, EC 6.3.2.1
  (R)-pantoate + beta-alanine + ATP = (R)-pantothenate + AMP + diphosphate + H(+) [RHEA:10912]
  Location: Cytoplasm
  Evidence for the pathway: by sequence model

Pathway: (R)-pantothenate biosynthesis (cofactor biosynthesis) in Thermotoga neapolitana.
